Pathway figure: Exploring the role of Azadirachta indica (neem) and its active compounds in the regulation of biological pathways: an update on molecular approach
Paper: Exploring the role of Azadirachta indica (neem) and its active compounds in the regulation of biological pathways: an update on molecular approach. Subendu Sarkar, et al. 3 Biotech. 2021 Apr;11(4):178. PMC7981372, F5
Possible Homo sapiens genes, matched automatically to the figure's text: PCNA, MMP9, BAX, BCL2

Caption: Apoptotic functions of different A. indica extracts and their bioactive compounds in the regulation of different signaling pathways. The signs “↑” and “↓” indicate more and less, respectively. The sign “┴” represents inhibition of the particular pathway
